A KEGG ortholog group

Reactions catalysed
* Methylglyoxal + NADPH + H+ <=> Hydroxyacetone + NADP+ (R02528)

Pathways
* Propanoate metabolism (map00640)
* Metabolic pathways (map01100)

The ortholog described above: NADP-dependent alcohol dehydrogenase
KEGG ortholog K08325
Symbol: yqhD
EC: 1.1.-.-

Genes in model organisms
* Escherichia coli K-12 MG1655: yqhD

Cross-references
* COG: COG1979
* GO: 1990002

References
* Miller EN et al. Silencing of NADPH-dependent oxidoreductase genes (yqhD and dkgA) in furfural-resistant ethanologenic Escherichia coli. Appl Environ Microbiol 75:4315-23 (2009) doi:10.1128/AEM.00567-09
* Li H and Liao JC. Engineering a cyanobacterium as the catalyst for the photosynthetic conversion of CO2 to 1,2-propanediol. Microb Cell Fact 12:4 (2013) doi:10.1186/1475-2859-12-4
